A KEGG ortholog group

Reactions catalysed:
- Lactoyl-CoA <=> Propenoyl-CoA + H2O (R02963)

Pathways:
- Propanoate metabolism (map00640)
- Styrene degradation (map00643)
- Metabolic pathways (map01100)
- Microbial metabolism in diverse environments (map01120)

Functional classification:
- Enzymes > 4. Lyases > 4.2  Carbon-oxygen lyases > 4.2.1  Hydro-lyases > 4.2.1.54  lactoyl-CoA dehydratase

This ortholog is lactoyl-CoA dehydratase subunit beta.
KEGG ortholog K20627
Symbol: lcdB
EC: 4.2.1.54

Cross-references:
- COG: COG1775
- GO: 0018819

References:
- Kandasamy V et al. Engineering Escherichia coli with acrylate pathway genes for propionic acid synthesis and its impact on mixed-acid fermentation. Appl Microbiol Biotechnol 97:1191-200 (2013) PMID:22810300
